One subsystem of iJN746, a genome-scale metabolic model of Pseudomonas putida KT2440: 32 reactions and 36 genes.

reaction | equation | compartment | EC | gene rule | PMID
3OXOADPt LPAREN pp RPAREN | 3-Oxoadipate [periplasm] + H+ [periplasm] <=> 3-Oxoadipate [cytosol] + H+ [cytosol] | several | - | pcaT [PP_1378] | -
3-oxoadipate CoA-transferase | 3-Oxoadipate + Succinyl-CoA => 3-Oxoadipyl-CoA + Succinate | cytosol | 2.8.3.6 | pcaI [PP_3951] and pcaJ [PP_3952] | -
3-oxoadipyl-CoA thiolase | CoA + 3-Oxoadipyl-CoA => Acetyl-CoA + Succinyl-CoA | cytosol | 2.3.1.16, 2.3.1.174 | phaD [PP_3280] or pcaF [PP_1377] | -
Protocatechuate outher membrane transport | 3,4-Dihydroxybenzoate [extracellular space] <=> 3,4-Dihydroxybenzoate [periplasm] | several | - | PP_1382 | -
3,4DHBZ1t LPAREN pp RPAREN | 3,4-Dihydroxybenzoate [periplasm] + H+ [periplasm] <=> 3,4-Dihydroxybenzoate [cytosol] + H+ [cytosol] | several | - | pcaK [PP_1376] | -
Protocatechuate 3 4 dioxygenase | 3,4-Dihydroxybenzoate + O2 => Cis,cis-Butadiene-1,2,4-tricarboxylate + 2 H+ | cytosol | 1.13.11.3 | pcaG [PP_4655] and pcaH [PP_4656] | -
3 carboxy cis cis muconate cycloisomerase | Cis,cis-Butadiene-1,2,4-tricarboxylate + H+ => 4-Carboxymuconolactone | cytosol | 5.5.1.2 | pcaB [PP_1379] | -
4-CARBOXYMUCONOLACTONE-DECARBOXYLASE-RXN | 4-Carboxymuconolactone + H+ => 5-Oxo-4,5-dihydrofuran-2-acetate + CO2 | cytosol | 4.1.1.44 | pcaC [PP_1381] | -
Mucolactone isomerase | Mucolactone <=> 5-Oxo-4,5-dihydrofuran-2-acetate | cytosol | 5.3.3.4 | catC [PP_3714] | -
3-oxoadipate enol-lactone hydrolase | 5-Oxo-4,5-dihydrofuran-2-acetate + H2O => 3-Oxoadipate + H+ | cytosol | 3.1.1.24 | pcaD [PP_1380] | -
4-Coumarate:Coa Ligase (AMP-Forming) | Trans 4 Hydroxycinnamate + ATP + CoA => AMP + P coumaroyl CoA C30H38N7O18P3S1 + Diphosphate | cytosol | 6.2.1.12 | fcs [PP_3356] | -
Enoyl CoA hydratasealdolase | P coumaroyl CoA C30H38N7O18P3S1 + H2O => 4-Hydroxybenzaldehyde + Acetyl-CoA | cytosol | - | ech [PP_3358] | -
4-hydroxybenzaldehyde dehydrogenase | 4-Hydroxybenzaldehyde + H2O + NAD+ => 4-Hydroxybenzoate + 2 H+ + NADH | cytosol | 1.2.1.64, 1.2.1.28 | vdh [PP_3357] | -
4 hydroxybenzoate NADPHoxygen oxidoreductase  3 hydroxylating | 4-Hydroxybenzoate + H+ + NADPH + O2 => 3,4-Dihydroxybenzoate + H2O + NADP+ | cytosol | 1.14.13.33, 1.14.13.2 | pobA [PP_3537] | -
UHBZ1t LPAREN pp RPAREN | 4-Hydroxybenzoate [periplasm] + H+ [periplasm] <=> 4-Hydroxybenzoate [cytosol] + H+ [cytosol] | several | - | pcaK [PP_1376] | -
Benzoate transport via diffusion (extracellular to periplasm) | Benzoate [extracellular space] <=> Benzoate [periplasm] | several | - | benF [PP_3168] | -
Benzoate transport in via proton symport (periplasm) | Benzoate [periplasm] + H+ [periplasm] <=> Benzoate [cytosol] + H+ [cytosol] | several | - | dctA [PP_1188] or benK [PP_3165] | -
Benzoate 1,2-dioxygenase | Benzoate + H+ + NADH + O2 => Cis-1,2-Dihydroxycyclohexa-3,5-diene-1-carboxylate + NAD+ | cytosol | 1.14.12.10 | (pWW0_102 and pWW0_101 and pWW0_100) or (benB [PP_3162] and benA [PP_3161] and benC [PP_3163]) | -
1,2-dihydrodihydroxybenzoate dehydrogenase | Cis-1,2-Dihydroxycyclohexa-3,5-diene-1-carboxylate + NAD+ => Catechol + CO2 + NADH | cytosol | 1.3.1.25 | benD [PP_3164] or pWW0_099 | -
Catechol 1,2-dioxygenase; | Catechol + O2 => Cis,cis-Muconate + 2 H+ | cytosol | 1.13.11.1 | PP_3166 or catA [PP_3713] | -
Muconate cycloisomerase | Cis,cis-Muconate + H+ <=> Mucolactone | cytosol | 5.5.1.1 | catB [PP_3715] | -
Feruloyl coenzyme A synthetase  AMP forming | 3,4-Dihydroxy-trans-cinnamate + ATP + CoA => AMP + Caffeoyl-CoA + Diphosphate | cytosol | 6.2.1.12 | fcs [PP_3356] | -
Enoyl CoA hydratasealdolase | Caffeoyl-CoA + H2O => 3,4-dihydroxybenzaldehyde + Acetyl-CoA | cytosol | - | ech [PP_3358] | -
Vanillin NAD oxidoreductase  34dhbald | 3,4-dihydroxybenzaldehyde + H2O + NAD+ => 3,4-Dihydroxybenzoate + 2 H+ + NADH | cytosol | - | vdh [PP_3357] | -
Coniferyl alcohol dehydrogenase | Coniferol + NAD+ => Coniferyl aldehyde + H+ + NADH | cytosol | - | - | -
Coniferyl aldehyde dehydrogenase | Coniferyl aldehyde + H2O + NAD+ => Ferulate + 2 H+ + NADH | cytosol | 1.2.1.68 | PP_5120 | -
Feruloyl coenzyme A synthetase  AMP forming | ATP + CoA + Ferulate => AMP + Feruloyl-CoA + Diphosphate | cytosol | 6.2.1.12, 6.2.1.34 | fcs [PP_3356] | -
Enoyl coa hydratasealdolase | Feruloyl-CoA + H2O => Acetyl-CoA + Vanillin | cytosol | 4.1.2.41 | ech [PP_3358] | -
VanillinNAD oxidoreductase | H2O + NAD+ + Vanillin => 2 H+ + NADH + Vanillate | cytosol | 1.2.1.67 | vdh [PP_3357] | -
Vanillateoxygen oxidoreductase  demethylating | H+ + NADH + O2 + Vanillate => 3,4-Dihydroxybenzoate + Formaldehyde + H2O + NAD+ | cytosol | 1.14.13.82 | vanB [PP_3737] and vanA [PP_3736] | -
Dehydroshikimate dehydratase | 3-Dehydroshikimate => 3,4-Dihydroxybenzoate + H2O | cytosol | 4.2.1.118 | PP_2554 | -
Quinate dehydrogenase  pyrroloquinoline quinone | Pyrroloquinoline-quinone + Quinate => 3-Dehydroquinate + Reduced pyrroloquinoline-quinone | cytosol | 1.1.99.25, 1.1.5.8 | PP_3569 | -

Genes: phaD, pcaF, pcaT, pcaK, PP_1382, fcs, pcaC, pobA, pcaI, pcaJ, pWW0_102, pWW0_101, pWW0_100, benB, benA, benC, benD, pWW0_099, dctA, benK, benF, ech, PP_3166, catA, PP_5120, PP_2554, catB, pcaB, catC, pcaD, pcaG, pcaH, PP_3569, vdh, vanB, vanA

Subsystem: B-Ketoadipate pathway